MNXR146291: S-Adenosyl-L-methionine:phosphatidyl-N-dimethylethanolamine N-methyltransferase

Reaction: S-adenosyl-L-homocysteine (MNXM1102167) + Lecithin (MNXM1107699) + H(+) (MNXM1) = S-adenosyl-L-methionine (MNXM1363767) + phosphatidyl-N,N-dimethylethanolamine (MNXM739987)
Mass and charge balanced.
Compounds:
- S-adenosyl-L-homocysteine (MNXM1102167; chebi:57856), C14H20N6O5S, charge 0, SMILES NC1=NC=NC2=C1N=CN2[C@@H]1O[C@H](CSCC[C@H]([NH3+])C(=O)[O-])[C@@H](O)[C@H]1O
- Lecithin (MNXM1107699; seedM:cpd11624), C10H18NO8P*2, charge 0, SMILES [*]C(=O)OCC(COP(=O)([O-])OCC[N+](C)(C)C)OC([*])=O
- H(+) (MNXM1; mnx:PROTON), H, charge 1, SMILES [H+]
- S-adenosyl-L-methionine (MNXM1363767; chebi:59789), C15H23N6O5S, charge 1, SMILES C[S+](CC[C@H]([NH3+])C(=O)[O-])C[C@H]1O[C@@H](N2C=NC3=C2N=CN=C3N)[C@H](O)[C@@H]1O
- phosphatidyl-N,N-dimethylethanolamine (MNXM739987; chebi:17152), C9H16NO8P*2, charge 0, SMILES [*]C(=O)OCC(COP(=O)(O)OCCN(C)C)OC([*])=O
EC numbers: 2.1.1.71 (phosphatidyl-N-methylethanolamine N-methyltransferase)

The same reaction in each source database:
- ModelSEED rxn05970 (S-Adenosyl-L-methionine:phosphatidyl-N-dimethylethanolamine N-methyltransferase; Methylene-fatty-acyl-phospholipid synthase; N-methyltransferase; R01320; S-Adenosyl-L-methionine:phosphatidyl-N-methylethanolamine; S-adenosyl-L-methionine:phosphatidyl-N-dimethylethanolamine N-methyltransferase): S-Adenosyl-L-methionine + Phosphatidyl-N-dimethylethanolamine = S-Adenosyl-homocysteine + H+ + Lecithin
- ModelSEED rxn32753 (S-Adenosyl-L-methionine:phosphatidyl-N-dimethylethanolamine N-methyltransferase; Methylene-fatty-acyl-phospholipid synthase; N-methyltransferase; S-Adenosyl-L-methionine:phosphatidyl-N-methylethanolamine; S-adenosyl-L-methionine:phosphatidyl-N-dimethylethanolamine N-methyltransferase; rxn1480_r): S-Adenosyl-L-methionine + Phosphatidyl-N-dimethylethanolamine = S-Adenosyl-homocysteine + H+ + Lecithin
